Reaction: S-Adenosyl-L-methionine + (S)-3'-Hydroxycoclaurine <-> S-Adenosyl-L-homocysteine + (S)-Norreticuline (SABIO-RK)